MNXR118546: RXN-9262.c

Reaction: umbelliferone = esculetin
Not balanced or not checked.
Compounds:
- umbelliferone (MNXM2293; chebi:27510), C9H6O3, charge 0, SMILES O=C1C=CC2=CC=C(O)C=C2O1
- esculetin (MNXM8593; chebi:490095), C9H6O4, charge 0, SMILES O=C1C=CC2=CC(O)=C(O)C=C2O1

The same reaction in each source database:
- KEGG R09016: Umbelliferone <=> Esculetin
- MetaCyc RXN-14165: umbelliferone => esculetin
- ModelSEED rxn28463 (RXN-9262.c): Umbelliferone = Esculetin
